Candidate Homo sapiens genes, from OCR of the figure and alias matching: SNAR-E, ACHE, LRP4, COLQ, MUSK, DOK7

Caption: Drugs and antibodies that affect the function of the neuromuscular junction. Upon arrival of an action potential, presynaptic P-type VGCC (voltage-gated calcium channels) open and calcium enters the motoneuron terminal. This may be negatively affected by autoantibodies that block the VGCC, Mg+ or Verapamil. Calcium stimulates Ca2+ mediated exocytosis of neurotransmitters via the SNARE complex, which is negatively affected by BoNT-A which induces cleavage of one of its components, SNAP-25. Release of acetylcholine may also be reduced by corticosteroids or antibiotics. At the postsynaptic side, AChRs are densely aggregated, which is regulated via the agrin-Lrp4-MuSK-Dok-7 signaling pathway. Neural agrin is released by the motoneuron and binds to its co-receptor, Lrp4, located in the muscle membrane. Lrp4 and agrin bind as a dimer of dimers to the muscle-specific kinase (MuSK), a receptor tyrosine kinase that then phosphorylates itself, leading to the attachment of the adapter protein Dok-7. This binding leads to a full activation of MuSK and phosphorylation of downstream molecules, cumulating in the phosphorylation and dense aggregation of AChRs. The interaction between MuSK and Lrp4 can be blocked by autoantibodies, leading to interrupted signal transduction and reduced AChR clustering. The AChR clustering can be strengthened by SHP2-inhibitors and β2-adrenergic agonists, and de-stabilized by β2-adrenergic antagonists. Binding of acetylcholine to the AChR leads to opening of the channel, influx of cations, depolarization of the membrane and opening of voltage-gated Na + channels, which amplifies the depolarization. A range of drugs was shown to block the AChR, including fluoroquinolones, chloroquine, antibiotics, anesthetics, NMBA, telithromycin, curare and class Ia antiarrhythmics. Quinidine, a class Ia antiarrhythmic drug, may also be beneficial in the context of slow channel CMS with a pathological prolonged open state of the AChR. Voltage-gated Na+ channels are inhibited by phenytoin and class Ia antiarrhythmics. Acetylcholine is recycled in the synaptic cleft by the acetylcholinesterase (AChE), which hydrolyses acetylcholine to choline and acetate. AChE is arranged in tetramers attached to collagen q like tail (ColQ), which in turn is anchored to the synapse via binding to MuSK. AChE is inhibited by pyridostigmine, leading to prolonged presence of acetylcholine in the synaptic cleft, and is used as first line symptomatic treatment in myasthenia gravis.
Paper: Pathomechanisms and Clinical Implications of Myasthenic Syndromes Exacerbated and Induced by Medical Treatments. Martin Krenn, et al. Front Mol Neurosci. 2020;13:156. PMC7457047, F1
Pathway figure: Drugs and antibodies that affect the function of the neuromuscular junction
